Irf9 (interferon regulatory factor 9)
Mus musculus, TRRUST v2

Content: regulatory links found by sentence-based text mining and checked by hand

Activated targets (2):
- Irf7 (interferon regulatory factor 7): PMID 12768031
- Ptf1a (pancreas specific transcription factor, 1a): PMID 11318877

Repressed targets (1):
- Mast1 (microtubule associated serine/threonine kinase 1): PMID 11318877

Targets, direction not stated (1):
- Ifnb1 (interferon beta 1, fibroblast): PMID 20660350
